Protein complexes predicted from mass spectrometry experiments, hu.MAP 3.0, confidence level 6 of 6 (1 is the highest)
Organism: Homo sapiens

Complex 12922.1: MT2A, MT1A
Complex 12923.1: RBL1, RBL2, EP300, MATCAP1, C3orf62, CREBBP, CITED1, CITED2, BDH2
Complex 12924.1: ARL6IP5, IFITM1, TMEM187, TMEM128, C16orf54, ZDHHC22, TMEM170A, GCC1, PRRT1
Complex 12925.1: NASP, CLXN, ETNK1
Complex 12926.1: CAPN8, CAPNS1, CAPN1, CAPN2, CAST, FNTB, LIX1L, SPDL1
Complex 12927.1: AP4M1, CLEC4G, TEPSIN, SUV39H2, DISC1, AP4E1, AP4S1, AP4B1
Complex 12928.1: SPINK4, PROS1, NID1, BTD, CACNA2D1, LAMA3
Complex 12929.1: CCKBR, GMCL1, Q9UEU5
Complex 12930.1: SWI5, KPLCE, SFR1
Complex 12931.1: GLRX3, RGS20, RGS19, TMEM187, CIAPIN1, TTC7B, Q9H3K6, NDOR1, NARF, BOLA1
Complex 12932.1: ABCA8, ABCA9, ABCA6, ABCA10
Complex 12933.1: FCGR2A, FCGR2B, FCGR2C, MTTP, CRYM
Complex 12934.1: PEX7, ACAA1, PEX39, PEX13, SPX
Complex 12935.1: SLC6A6, CLCN4, TMEM9
Complex 12936.1: PABPN1L, PMPCB, NPPB, CA5A, DEFB1, PMPCA, ODAPH, PITRM1, MEI1, CGB2, NUDT8
Complex 12937.1: HOXB9, HOXC9, KLHL12
Complex 12938.1: OBSL1, ADPRH
Complex 12939.1: GAPDHS, PCDHGC3
Complex 12940.1: Q6GMV1, ARAP3
Complex 12941.1: NOMO2, NCLN
Complex 12942.1: PFN1, SMU1, MRFAP1L1, ZNF337
Complex 12943.1: MYBPC1, RSPH6A
Complex 12944.1: TBCA, TARS1
Complex 12945.1: TECPR2, DNAJB5, IL1R1, VPS41, TGFBRAP1, VPS33A, VPS39, GGTLC1, VPS16, VPS11, CACYBP, VPS18
Complex 12946.1: EEF2K, FKBP6, USP19, OSBP, PDE4A, NXNL2, CDC37L1, OSBP2, FERD3L
Complex 12947.1: ANKS6, ANKS3, NEK8, NEK7, BICC1, NEK6, ZNF214
Complex 12948.1: CASTOR2, SEC31A, SESN2, CASTOR1, WDR24, MIOS
Complex 12949.1: GSS, CALHM5, SLC25A31
Complex 12950.1: PRKN, NAPRT, ZMYM5
Complex 12951.1: SLC51B, PRR15, TMEM38B
Complex 12952.1: ZNF501, TIGAR
Complex 12953.1: DENND2C, HID1, BOC
Complex 12954.1: RDM1, PI4KB
Complex 12955.1: BMAL1, CLOCK, PDE6A, PDE6B, KHDC4, TDRD9, BMAL2, NPAS2, CIPC
Complex 12956.1: SNX2, BMP6, SNX1, HEPACAM, PAMR1, SNX32, C1orf87, IGFBPL1, KLHL5, KLHL1, SNX6, SNX5
Complex 12957.1: RFX1, FOXN2, RFX2, RFX3, CDK20, LTO1, FOXJ1, TBC1D32, YAE1, CFAP20
Complex 12958.1: ANKS6, ANKS3, NEK8, NEK7, BICC1, NEK6
Complex 12959.1: PGK1, PGK2, HEPN1, PARP3
Complex 12960.1: ADD2, ANKRD29
Complex 12961.1: HIVEP2, TFAP4, SLC25A43
